Therapeutic strategies targeting novel pathways
Advances in Novel Therapeutic Strategies for Pulmonary Arterial Hypertension. Yalei Wang, et al. Can Respir J. 2026;2026(NA). PMC13060647, F1

Therapeutic strategies targeting novel pathways. Above are PAECs and below are PASMCs. It presents the therapeutic strategies targeting emerging pathways in PAECs and PASMCs in PAH. PAECs: pulmonary artery endothelial cells; Sotatercept is a fusion protein that acts as a trap for activins and GDFs. Tacrolimus (TAC, or FK506) is a potent calcineurin inhibitor that binds to the intracellular protein FKBP‐12 and activates the BMPR2 pathway. TAC NPs: TAC was encapsulated into acetylated dextran nanoparticles (Ac‐Dex NP). TAC MPs: TAC was encapsulated into DPPC and DPPG; The tyrosine kinase inhibitor imatinib (IM) and seralutinib. IM‐LPs: IM‐loaded liposomes; Ima‐NPs: Imatinib‐loaded PLGA nanoparticles; fasudil (FAD) is a ROCK inhibitor. The RhoA/ROCK pathway can be activated either as a non‐SMAD pathway of TGF‐β or as a downstream effector pathway of PDGFR. Subsequently, FAD‐compliant CAR peptide–functionalized nanoparticles were introduced. Rituximab is a CD20‐targeting monoclonal antibody that depletes B cells. Inhibitors like SR1001 help restore balance of Treg/Th17. CAY10595 is an inhibitor of CRTH2, which could reduce Th2 activation and cytokine release and has therapeutic effects on PAH. PDTC: pyrrolidine dithiocarbamate; The NF‐κB inhibitor PDTC increases CD4+ Tregs, decreases CD8+ T and B cells, and restores immune balance. Tocilizumab is an IL‐6R antagonist. Ruxolitinib and fedratinib are JAK inhibitors. Plumbagin is a STAT3 inhibitor. Anakinra is an IL‐1 receptor antagonist. Canakinumab is an anti‐IL‐1β monoclonal antibody. In PAH, the expression of E‐selectin is upregulated in PAECs. E‐selectin promotes leukocyte adhesion and migration. SA‐C‐N/Am: nanoparticles coated with sialic acid (SA), a natural ligand for E‐selectin, and loaded with ambrisentan (Am). SA‐C‐N/Am are transcellularly transported by PAECs to PASMCs

Candidate Homo sapiens genes, from OCR of the figure and alias matching: ACTR2, ALK, SMAD2, SMAD3, SMAD1, SMAD5, RHOA, SMAD4, MYD88
